MNXR184514: reaction in the MetaNetX namespace

Reaction: Seryl-EntF + O-[S-2,3-dihydroxybenzoylpantetheine-4'-phosphoryl]-L-serine residue = ACP
Not balanced or not checked.
Compounds:
- Seryl-EntF (MNXM1091457; seedM:cpd37000), C17H32N4O10PS*2, charge 1, SMILES [*][NH2+][C@@H](COP(=O)([O-])OCC(C)(C)[C@@H](O)C(=O)NCCC(=O)NCCSC(=O)[C@@H]([NH3+])CO)C([*])=O
- O-[S-2,3-dihydroxybenzoylpantetheine-4'-phosphoryl]-L-serine residue (MNXM163537; chebi:90610), C21H29N3O11PS*2, charge -1, SMILES [*]N[C@@H](COP(=O)([O-])OCC(C)(C)[C@@H](O)C(=O)NCCC(=O)NCCSC(=O)C1=C(O)C(O)=CC=C1)C([*])=O
- ACP (MNXM740696; seedM:cpd11493)

The same reaction in each source database:
- ModelSEED rxn42265: 2,3-dihydroxybenzoate-VibB + Seryl-EntF = H+ + ACP
